KCNT1 (Homo sapiens): relations recorded in HumanCyc
The pairs below are inferred automatically from reactions and complexes. Any citations are for those, not for the pair itself.

KCNT1 catalyses a step that follows the step catalysed by SLC24A1.
KCNT1 catalyses a step that precedes the step catalysed by SLC24A1.
KCNT1 controls transport of the chemical potassium(1+).